# Mlh1p/Mlh3p complex
Organism: Saccharomyces cerevisiae S288C
Source: CYC2008 curated catalogue

Subunits:
MLH1
MLH3

Method: Two-hybrid,Affinity Capture-Western
References: PMID 10570173